fntb, farnesyltransferase, CAAX box, beta (Danio rerio)

Lipid-related gene in the LIPID MAPS Proteome Database (LMP011549). Gene ID 323500. UniProt Q6IQG3.

Synonyms: zgc:86774; wu:fb99h09
GO function: transferase activity (IEA)
GO process: protein farnesylation (IEA); regulation of cell proliferation (IEA)
GO component: protein farnesyltransferase complex (IEA)
Domains: Prenyltransferase/squalene oxidase; Protein farnesyltransferase subunit beta; Terpenoid cyclases/protein prenyltransferase alpha-alpha toroid